Curated chemical-gene interactions, Comparative Toxicogenomics Database
Organism: Gallus gallus

Interactions in context:
- [fumonisin B1 co-treated with the compound co-treated with T-2 Toxin co-treated with deoxynivalenol co-treated with 3-acetyldeoxynivalenol co-treated with 15-acetyldeoxynivalenol] affects the expression of AHR1A mRNA (PMID 38092155)
- [fumonisin B1 co-treated with the compound co-treated with T-2 Toxin co-treated with deoxynivalenol co-treated with 3-acetyldeoxynivalenol co-treated with 15-acetyldeoxynivalenol] affects the expression of AHRR mRNA (PMID 38092155)
- [T-2 Toxin co-treated with the compound] results in decreased activity of ALT protein (PMID 26683309)
- [the compound co-treated with T-2 Toxin] results in increased expression of BAX mRNA (PMID 25296281)
- Bentonite promotes the reaction [[the compound co-treated with T-2 Toxin] results in increased expression of BCL2 mRNA] (PMID 25296281)
- [the compound co-treated with T-2 Toxin] results in increased expression of BCL2 mRNA (PMID 25296281)
- Bentonite inhibits the reaction [[the compound co-treated with T-2 Toxin] results in increased expression of CASP3 mRNA] (PMID 25296281)
- [the compound co-treated with T-2 Toxin] results in increased expression of CASP3 mRNA (PMID 25296281)
- Bentonite inhibits the reaction [[the compound co-treated with T-2 Toxin] results in increased expression of CASP7 mRNA] (PMID 25296281)
- [the compound co-treated with T-2 Toxin] results in increased expression of CASP7 mRNA (PMID 25296281)
- Bentonite inhibits the reaction [[the compound co-treated with T-2 Toxin] results in increased expression of CASP9 mRNA] (PMID 25296281)
- [the compound co-treated with T-2 Toxin] results in increased expression of CASP9 mRNA (PMID 25296281)
- Selenomethionine affects the reaction [[T-2 Toxin co-treated with the compound] results in increased expression of CAT mRNA] (PMID 30261313)
- Selenomethionine promotes the reaction [[T-2 Toxin co-treated with the compound] results in increased activity of CAT protein] (PMID 30261313)
- [T-2 Toxin co-treated with the compound] results in increased activity of CAT protein (PMID 26683309, 30261313)
- [T-2 Toxin co-treated with the compound] results in increased expression of CAT mRNA (PMID 26683309, 30261313)
- [fumonisin B1 co-treated with the compound co-treated with T-2 Toxin co-treated with deoxynivalenol co-treated with 3-acetyldeoxynivalenol co-treated with 15-acetyldeoxynivalenol] affects the expression of CYP1A2 mRNA (PMID 38092155)
- Bentonite inhibits the reaction [[the compound co-treated with T-2 Toxin] results in increased activity of GPT protein] (PMID 25296281)
- [the compound co-treated with T-2 Toxin] results in increased activity of GPT protein (PMID 25296281)
- [T-2 Toxin co-treated with the compound] results in increased expression of GPX1 mRNA (PMID 26683309)
- [fumonisin B1 co-treated with the compound co-treated with T-2 Toxin co-treated with deoxynivalenol co-treated with 3-acetyldeoxynivalenol co-treated with 15-acetyldeoxynivalenol] results in increased expression of GPX3 mRNA (PMID 38092155)
- [fumonisin B1 co-treated with the compound co-treated with T-2 Toxin co-treated with deoxynivalenol co-treated with 3-acetyldeoxynivalenol co-treated with 15-acetyldeoxynivalenol] results in increased expression of GPX4 mRNA (PMID 38092155)
- [fumonisin B1 co-treated with the compound co-treated with T-2 Toxin co-treated with deoxynivalenol co-treated with 3-acetyldeoxynivalenol co-treated with 15-acetyldeoxynivalenol] results in increased expression of GSR mRNA (PMID 38092155)
- [fumonisin B1 co-treated with the compound co-treated with T-2 Toxin co-treated with deoxynivalenol co-treated with 3-acetyldeoxynivalenol co-treated with 15-acetyldeoxynivalenol] results in increased expression of GSS mRNA (PMID 38092155)
- [T-2 Toxin co-treated with the compound] results in increased expression of GSTA3 mRNA (PMID 26683309)
- [fumonisin B1 co-treated with the compound co-treated with T-2 Toxin co-treated with deoxynivalenol co-treated with 3-acetyldeoxynivalenol co-treated with 15-acetyldeoxynivalenol] affects the expression of HSP90AA1 mRNA (PMID 38092155)
- [fumonisin B1 co-treated with the compound co-treated with T-2 Toxin co-treated with deoxynivalenol co-treated with 3-acetyldeoxynivalenol co-treated with 15-acetyldeoxynivalenol] affects the expression of KEAP1 mRNA (PMID 38092155)
- [fumonisin B1 co-treated with the compound co-treated with T-2 Toxin co-treated with deoxynivalenol co-treated with 3-acetyldeoxynivalenol co-treated with 15-acetyldeoxynivalenol] affects the expression of NFE2L2 mRNA (PMID 38092155)
- [fumonisin B1 co-treated with the compound co-treated with T-2 Toxin co-treated with deoxynivalenol co-treated with 3-acetyldeoxynivalenol co-treated with 15-acetyldeoxynivalenol] affects the expression of NFKB1 mRNA (PMID 38092155)
- [T-2 Toxin co-treated with the compound] results in increased expression of SOD2 mRNA (PMID 26683309)
- Bentonite inhibits the reaction [[the compound co-treated with T-2 Toxin] results in increased expression of TP53 mRNA] (PMID 25296281)
- [the compound co-treated with T-2 Toxin] results in increased expression of TP53 mRNA (PMID 25296281)

Effects on cell and tissue processes:
- [T-2 Toxin co-treated with the compound] results in increased cell death, in Hepatocytes, Cells, Cultured (PMID 26683309)
- Selenomethionine affects the reaction [[T-2 Toxin co-treated with the compound] affects cell growth], in Hepatocytes, Cells, Cultured (PMID 30261313)
- [T-2 Toxin co-treated with the compound] affects cell growth, in Hepatocytes, Cells, Cultured (PMID 30261313)
- Selenomethionine inhibits the reaction [[T-2 Toxin co-treated with the compound] results in decreased glutathione biosynthetic process], in Hepatocytes, Cells, Cultured (PMID 30261313)
- [T-2 Toxin co-treated with the compound] results in decreased glutathione biosynthetic process, in Hepatocytes, Cells, Cultured (PMID 30261313)
- [T-2 Toxin co-treated with the compound] results in increased glutathione biosynthetic process, in Hepatocytes, Cells, Cultured (PMID 26683309)
- Selenomethionine promotes the reaction [[T-2 Toxin co-treated with the compound] results in increased glutathione peroxidase activity], in Hepatocytes, Cells, Cultured (PMID 30261313)
- [T-2 Toxin co-treated with the compound] results in increased glutathione peroxidase activity, in Hepatocytes, Cells, Cultured (PMID 26683309, 30261313)
- Selenomethionine inhibits the reaction [[T-2 Toxin co-treated with the compound] results in increased lipid catabolic process], in Hepatocytes, Cells, Cultured (PMID 30261313)
- [T-2 Toxin co-treated with the compound] results in increased lipid catabolic process, in Hepatocytes, Cells, Cultured (PMID 30261313)
- Selenomethionine inhibits the reaction [[T-2 Toxin co-treated with the compound] results in decreased plasma membrane organization], in Hepatocytes, Cells, Cultured (PMID 30261313)
- [T-2 Toxin co-treated with the compound] results in decreased plasma membrane organization, in Hepatocytes, Cells, Cultured (PMID 30261313)
- Selenomethionine inhibits the reaction [[T-2 Toxin co-treated with the compound] results in increased reactive oxygen species biosynthetic process], in Hepatocytes, Cells, Cultured (PMID 30261313)
- [T-2 Toxin co-treated with the compound] results in increased reactive oxygen species biosynthetic process, in Hepatocytes, Cells, Cultured (PMID 26683309, 30261313)
- Selenomethionine promotes the reaction [[T-2 Toxin co-treated with the compound] results in increased superoxide dismutase activity], in Hepatocytes, Cells, Cultured (PMID 30261313)
- [T-2 Toxin co-treated with the compound] results in increased superoxide dismutase activity, in Hepatocytes, Cells, Cultured (PMID 26683309, 30261313)

Compound: HT-2 toxin (MeSH C012351)
